Possible Homo sapiens genes, matched automatically to the figure's text: ATF2, ELK1, MAPKAPK2
Possible Mus musculus genes, matched automatically to the figure's text: Atf2, Elk1, Mapkapk2, Myc

Caption: A simplified mitogen-activated protein kinase (MAPK) pathway: complex parallel and crossover signalling cascades link the three main MAPK families, extracellular-regulated protein kinase (ERK), c-Jun N-terminal kinase (JNK) and p38, which are activated by cytokines, stress and growth factors. The top level shows the MAP3Ks, the second tier shows the upstream MAPK kinases (MKKs) and the third tier comprises the MAPKs (ERK, JNK, p38) that regulate various genes through phosphorylation of transcription factors (eg, c-Jun, ATF2) and other kinases (MAPKAPK2/MK2). The primary, but overlapping, responses include cell growth and differentiation (ERK), matrix regulation (JNK) and inflammatory cytokine production (p38). Reprinted by permission from MacMillan Publishers Ltd: Nat Clin Pract Rheumatol 2007;3:651–60, copyright©2007. http://www.nature.com/clinicalpractice/index
Paper: “Go upstream, young man”: lessons learned from the p38 saga. D Hammaker, et al. Ann Rheum Dis. ;69(Suppl 1):i77-i82. PMC2911016, F1
Pathway figure: “Go upstream, young man”: lessons learned from the p38 saga.
